Organism: Escherichia coli O6:K15:H31 (strain 536 / UPEC)

Sub-pathway: (S)-dihydroorotate from bicarbonate
Step 2 of 3: Aspartate carbamoyltransferase catalytic subunit, gene pyrB (ECP_4495), UniProt Q0T9E3, EC 2.1.3.2
  carbamoyl phosphate + L-aspartate = N-carbamoyl-L-aspartate + phosphate + H(+) [RHEA:20013]
  Evidence for the pathway: by sequence model
Step 3 of 3: Dihydroorotase, gene pyrC (ECP_1054), UniProt Q0TJ12, EC 3.5.2.3
  (S)-dihydroorotate + H2O = N-carbamoyl-L-aspartate + H(+) [RHEA:24296]
  Cofactors: Zn(2+)
  Evidence for the pathway: by sequence model

Sub-pathway: orotate from (S)-dihydroorotate (quinone route)
Step 1 of 1: Dihydroorotate dehydrogenase (quinone), gene pyrD (ECP_0950), UniProt Q0TJB6, EC 1.3.5.2
  (S)-dihydroorotate + a quinone = orotate + a quinol [RHEA:30187]
  Cofactors: FMN
  Location: Cell membrane; Peripheral membrane protein
  Evidence for the pathway: by sequence model

Sub-pathway: UMP from orotate
Step 1 of 2: Orotate phosphoribosyltransferase, gene pyrE (ECP_3740), UniProt Q0TBG7, EC 2.4.2.10
  orotidine 5'-phosphate + diphosphate = orotate + 5-phospho-alpha-D-ribose 1-diphosphate [RHEA:10380]
  Cofactors: Mg(2+)
  Function: Catalyzes the transfer of a ribosyl phosphate group from 5-phosphoribose 1-diphosphate to orotate, leading to the formation of orotidine monophosphate (OMP).
  Evidence for the pathway: by sequence model
Step 2 of 2: Orotidine 5'-phosphate decarboxylase, gene pyrF (ECP_1334), UniProt Q0TI84, EC 4.1.1.23
  orotidine 5'-phosphate + H(+) = UMP + CO2 [RHEA:11596]
  Function: Catalyzes the decarboxylation of orotidine 5'-monophosphate (OMP) to uridine 5'-monophosphate (UMP).
  Evidence for the pathway: by sequence model

Pathway: UMP biosynthesis via de novo pathway (pyrimidine metabolism) in Escherichia coli O6:K15:H31 (strain 536 / UPEC).
